Organism: Salmonella heidelberg (strain SL476)

Sub-pathway: phosphatidylethanolamine from CDP-diacylglycerol
Step 2 of 2: Phosphatidylserine decarboxylase proenzyme, gene psd (SeHA_C4766), UniProt B4TF96, EC 4.1.1.65
  a 1,2-diacyl-sn-glycero-3-phospho-L-serine + H(+) = a 1,2-diacyl-sn-glycero-3-phosphoethanolamine + CO2 [RHEA:20828]
  Cofactors: pyruvate
  Location: Cell membrane; Peripheral membrane protein
  Evidence for the pathway: by sequence model

Pathway: phosphatidylethanolamine biosynthesis (phospholipid metabolism) in Salmonella heidelberg (strain SL476).
